Signaling pathway diagram for PC tumorigenesis and metastasis regulated by miR-23b-3p
MicroRNA-23b-3p promotes pancreatic cancer cell tumorigenesis and metastasis via the JAK/PI3K and Akt/NF-κB signaling pathways. Yunan Zhang, et al. Oncol Lett. 2020 Nov;20(5):160. PMC7471709, F5

Signaling pathway diagram for PC tumorigenesis and metastasis regulated by miR-23b-3p. The activation role is indicated by the black arrow, while the inhibition role is indicated by the suppression symbol, and the red arrow indicates upregulation. IL-6, interleukin-6; JAK, Janus kinase; miR, microRNA; PC, pancreatic cancer; miR, microRNA.
